Cisplatin
Rodentia, Comparative Toxicogenomics Database, MeSH D002945

Cisplatin results in increased susceptibility to protein:
- TAC1 (PMID 20724484)

Interactions in context:
- Palonosetron inhibits the reaction [Cisplatin results in increased susceptibility to TAC1 protein] (PMID 20724484)
